Caption: Model of the interactions between the V. cholerae quorum-sensing network and the VarS/VarA pathway. The previously described pathway is represented by the dotted arrow and the pathway described in this study is depicted with a dashed arrow; qrr sRNAs, quorum-regulatory small regulatory RNAs.
Paper: The VarS/VarA two-component system modulates the activity of the Vibrio cholerae quorum-sensing transcriptional regulator HapR. Amy M. Tsou, et al. Microbiology. 2011 Jun;157(Pt 6):1620-1628. PMC3167916, F1
Pathway figure: The VarS/VarA two-component system modulates the activity of the Vibrio cholerae quorum-sensing transcriptional regulator HapR
